Zur regulon
Rhizobium etli CFN 42, RegPrecise 3

Biological process: Zinc homeostasis
Effector: Zinc ion, (Zn2+)
Regulator family: FUR
Regulator locus tag: RHE_CH02709
Regulog: Zur - Rhizobiales
Regulator type: Transcription factor
Regulation mode: repressor
Size: 11 genes in 6 operons
Method: comparative genomics reconstruction; positions are relative to the first gene's start codon

Regulated operons:
Operon yciC-PF00400
  Site: GCAATGTGATCTTATAACATATA at -122 (score 5.3)
  yciC (RHE_CH03625): Putative zinc chaperone, COG0523 family
  PF00400 (RHE_CH03626): Conserved hypothetical protein
Operon znuC-znuB-znuA
  Site: TAATCGTTATAACATAACAGTAA at -174 (score 5.4)
  znuC (RHE_CH00969): Zinc ABC transporter, ATP-binding protein ZnuC
  znuB (RHE_CH00970): Zinc ABC transporter, inner membrane permease protein ZnuB
  znuA (RHE_CH00971): Zinc ABC transporter, periplasmic-binding protein ZnuA
Operon znuA2
  Site: TCAATGTAATAACATAACACTCG at -43 (score 5.5)
  znuA2 (RHE_CH02712): Zinc ABC transporter, periplasmic-binding protein ZnuA
Operon yciC2
  Site: GACATGTAATGATATAACATTAA at -39 (score 6)
  yciC2 (RHE_CH02713): Putative Putative zinc chaperone, COG0523 family
Operon znuC2-znuB2-zur
  Site: CGAGTGTTATGTTATTACATTGA at -81 (score 5.4)
  znuC2 (RHE_CH02711): Zinc ABC transporter, ATP-binding protein ZnuC
  znuB2 (RHE_CH02710): Zinc ABC transporter, inner membrane permease protein ZnuB
  zur (RHE_CH02709): Zinc uptake regulation protein Zur
Operon zinT
  Site: GTAATGTTATTACATTACGGACT at -74 (score 5.4)
  zinT (RHE_PF00158): Candidate zinc-binding lipoprotein ZinT
